5-triphospho-alpha-D-ribosyl-1-(2-N-acetamidomethylphosphonate) (cpd34254) in ModelSEED biochemistry

formula C8H14NO17P4, charge -5, mass 520.09; SMILES CC(=O)NCP(=O)([O-])O[C@H]1O[C@H](COP(=O)([O-])OP(=O)([O-])OP(=O)([O-])[O-])[C@@H](O)[C@H]1O; InChIKey UJJCYPNOUDIVGM-WCTZXXKLSA-I

Synonyms: alpha-D-ribose 1-(acetamidomethylphosphonate) 5-triphosphate

MetaCyc CPD-19235

Formed in:
- ATP + (acetamidomethyl)phosphonate => Adenine + 5-triphospho-alpha-D-ribosyl-1-(2-N-acetamidomethylphosphonate) (rxn44549, EC 2.7.8.37)
Consumed in:
- H2O + 5-triphospho-alpha-D-ribosyl-1-(2-N-acetamidomethylphosphonate) => PPi + H+ + 1-(2-N-acetamidomethylphosphonato) 5-phospho-alpha-D-ribose (rxn41248, EC 3.6.1.63)